1,2,3,5,6,7-hexahydroquinoxaline
organism not stated, Comparative Toxicogenomics Database, MeSH C539014

Effects on cell and tissue processes:
- [[2,3,5,6,7,8-hexahydroquinoxaline co-treated with 1,2,3,5,6,7-hexahydroquinoxaline] results in increased oxidation of Glutathione] which results in increased glutathione derivative biosynthetic process (PMID 26165646)
